An enzyme

[Reaction]
- 5,10-methylenetetrahydrofolate + dCMP = dihydrofolate + deoxy-5-methylcytidylate

[Reactions in KEGG]
- 5,10-Methylenetetrahydrofolate + dCMP <=> Dihydrofolate + Deoxy-5-methylcytidylate (R01670)

[Substrates]
- 5,10-methylenetetrahydrofolate; dCMP

[Products]
- dihydrofolate; deoxy-5-methylcytidylate

The enzyme described above: deoxycytidylate C-methyltransferase
EC 2.1.1.54
Class: Transferases > Transferring one-carbon groups > Methyltransferases
Systematic name: 5,10-methylenetetrahydrofolate:dCMP C-methyltransferase
Also called: deoxycytidylate methyltransferase; dCMP methyltransferase

[Comment]
- dCMP is methylated by formaldehyde in the presence of tetrahydrofolate. CMP, dCTP and CTP can act as acceptors, but more slowly.

[History]
- EC 2.1.1.54 created 1978

[References]
- Kuo TT and Tu J. Enzymatic synthesis of deoxy-5-methyl-cytidylic acid replacing deoxycytidylic acid in Xanthomonas oryzae phage Xp12DNA. Nature 263:615 (1976) PMID:980110
